sodium arsenate (part 5 of 5)
Homo sapiens, Comparative Toxicogenomics Database, MeSH C009277

- [sodium arsenate results in increased abundance of Arsenic] which results in increased expression of SLC25A4 mRNA (PMID 32525701)
- nobiletin inhibits the reaction [sodium arsenate results in decreased expression of SLC25A5 protein] (PMID 38348393)
- [sodium arsenate results in increased abundance of Arsenic] which results in increased expression of SLC2A3 mRNA (PMID 32525701)
- [sodium arsenate results in increased abundance of arsenic acid] which results in decreased expression of SLC2A5 mRNA (PMID 38630284)
- [sodium arsenate results in increased abundance of Arsenic] which results in decreased expression of SLC37A2 mRNA (PMID 32525701)
- [sodium arsenate results in increased abundance of Arsenic] which results in decreased expression of SLC39A2 mRNA (PMID 32525701)
- [sodium arsenate results in increased abundance of Arsenic] which results in increased expression of SLC43A3 mRNA (PMID 32525701)
- [sodium arsenate results in increased abundance of Arsenic] which results in decreased expression of SLC5A1 mRNA (PMID 32525701)
- [sodium arsenate results in increased abundance of Arsenic] which results in increased expression of SLC6A10P mRNA (PMID 32525701)
- [sodium arsenate results in increased abundance of Arsenic] which results in decreased expression of SLC6A12 mRNA (PMID 32525701)
- [sodium arsenate results in increased abundance of Arsenic] which results in increased expression of SLC6A6 mRNA (PMID 32525701)
- [sodium arsenate results in increased abundance of Arsenic] which results in increased expression of SLC6A8 mRNA (PMID 32525701)
- [sodium arsenate results in increased abundance of Arsenic] which results in decreased expression of SLPI mRNA (PMID 32525701)
- [sodium arsenate results in increased abundance of Arsenic] which results in decreased expression of SLURP1 mRNA (PMID 32525701)
- [sodium arsenate results in increased abundance of Arsenic] which results in decreased expression of SMAGP mRNA (PMID 32525701)
- nobiletin inhibits the reaction [sodium arsenate results in decreased expression of SMARCA4 protein] (PMID 38348393)
- [sodium arsenate results in increased abundance of Arsenic] which results in decreased expression of SMCO4 mRNA (PMID 32525701)
- nobiletin inhibits the reaction [sodium arsenate results in increased expression of SMG1 protein] (PMID 38348393)
- [sodium arsenate results in increased abundance of Arsenic] which results in decreased expression of SMIM5 mRNA (PMID 32525701)
- [sodium arsenate results in increased abundance of Arsenic] which results in decreased expression of SMPD3 mRNA (PMID 32525701)
- [sodium arsenate results in increased abundance of Arsenic] which results in increased expression of SNAPC1 mRNA (PMID 32525701)
- nobiletin inhibits the reaction [sodium arsenate results in increased expression of SNCA mRNA] (PMID 38348393)
- [sodium arsenate results in increased abundance of Arsenic] which results in decreased expression of SNHG12 mRNA (PMID 32525701)
- [sodium arsenate results in increased abundance of Arsenic] which results in decreased expression of SNHG32 mRNA (PMID 32525701)
- [sodium arsenate results in increased abundance of Arsenic] which results in increased expression of SNORD56 mRNA (PMID 32525701)
- nobiletin inhibits the reaction [sodium arsenate results in decreased expression of SNRPB2 protein] (PMID 38348393)
- [sodium arsenate results in increased abundance of Arsenic] which results in increased expression of SOAT1 mRNA (PMID 32525701)
- nobiletin inhibits the reaction [sodium arsenate results in decreased expression of SOD1 protein] (PMID 38348393)
- [sodium arsenate results in increased abundance of Arsenic] which results in decreased expression of SOX2 mRNA (PMID 32525701)
- [sodium arsenate results in increased abundance of Arsenic] which results in decreased expression of SOX21 mRNA (PMID 32525701)
- [sodium arsenate results in increased abundance of Arsenic] which results in increased expression of SPHK1 mRNA (PMID 32525701)
- [sodium arsenate results in increased abundance of Arsenic] which results in increased expression of SPINK1 mRNA (PMID 32525701)
- [sodium arsenate results in increased abundance of Arsenic] which results in decreased expression of SPINK6 mRNA (PMID 32525701)
- [sodium arsenate results in increased abundance of Arsenic] which results in decreased expression of SPINK7 mRNA (PMID 32525701)
- [sodium arsenate results in increased abundance of Arsenic] which results in decreased expression of SPRR2A mRNA (PMID 32525701)
- [sodium arsenate results in increased abundance of Arsenic] which results in decreased expression of SPRR2B mRNA (PMID 32525701)
- [sodium arsenate results in increased abundance of Arsenic] which results in decreased expression of SPRR2C mRNA (PMID 32525701)
- [sodium arsenate results in increased abundance of Arsenic] which results in decreased expression of SPRR2D mRNA (PMID 32525701)
- [sodium arsenate results in increased abundance of Arsenic] which results in decreased expression of SPRR2E mRNA (PMID 32525701)
- [sodium arsenate results in increased abundance of Arsenic] which results in decreased expression of SPRR2F mRNA (PMID 32525701)
- [sodium arsenate results in increased abundance of Arsenic] which results in decreased expression of SPRR2G mRNA (PMID 32525701)
- [sodium arsenate results in increased abundance of Arsenic] which results in decreased expression of SPRR4 mRNA (PMID 32525701)
- [sodium arsenate results in increased abundance of Arsenic] which results in decreased expression of SPTBN1 mRNA (PMID 32525701)
- [sodium arsenate results in increased abundance of Arsenic] which results in decreased expression of SPTSSB mRNA (PMID 32525701)
- nobiletin inhibits the reaction [sodium arsenate results in increased expression of SQSTM1 mRNA] (PMID 38348393)
- [sodium arsenate results in increased abundance of Arsenic] which results in increased expression of and results in increased phosphorylation of SQSTM1 protein (PMID 32525701)
- [sodium arsenate results in increased abundance of Arsenic] which results in increased expression of SQSTM1 mRNA (PMID 32525701)
- [sodium arsenate results in increased abundance of arsenic acid] which results in decreased expression of SREBF1 mRNA (PMID 38630284)
- [sodium arsenate results in increased abundance of Arsenic] which results in increased expression of SRGAP1 mRNA (PMID 32525701)
- [sodium arsenate results in increased abundance of Arsenic] which results in increased expression of SRGAP3 mRNA (PMID 32525701)
- nobiletin inhibits the reaction [sodium arsenate results in decreased expression of SSBP1 protein] (PMID 38348393)
- [sodium arsenate results in increased abundance of Arsenic] which results in increased expression of STC1 mRNA (PMID 32525701)
- [sodium arsenate results in increased abundance of Arsenic] which results in decreased expression of STEAP4 mRNA (PMID 32525701)
- [sodium arsenate results in increased abundance of Arsenic] which results in decreased expression of STX19 mRNA (PMID 32525701)
- [sodium arsenate results in increased abundance of Arsenic] which results in increased expression of STX1A mRNA (PMID 32525701)
- [sodium arsenate results in increased abundance of Arsenic] which results in increased expression of STX3 mRNA (PMID 32525701)
- nobiletin inhibits the reaction [sodium arsenate results in decreased expression of SUCLG1 protein] (PMID 38348393)
- nobiletin inhibits the reaction [sodium arsenate results in decreased expression of SUCLG2 protein] (PMID 38348393)
- [sodium arsenate results in increased abundance of Arsenic] which results in decreased expression of SULF2 mRNA (PMID 32525701)
- [sodium arsenate results in increased abundance of Arsenic] which results in decreased expression of SULT2B1 mRNA (PMID 32525701)
- [sodium arsenate results in increased abundance of Arsenic] which results in increased expression of SWAP70 mRNA (PMID 32525701)
- [sodium arsenate results in increased abundance of Arsenic] which results in increased expression of SYDE1 mRNA (PMID 32525701)
- [sodium arsenate results in increased abundance of Arsenic] which results in increased expression of SYNE4 mRNA (PMID 32525701)
- nobiletin inhibits the reaction [sodium arsenate results in decreased expression of SYNJ2BP-COX16 protein] (PMID 38348393)
- [sodium arsenate results in increased abundance of Arsenic] which results in decreased expression of SYTL2 mRNA (PMID 32525701)
- [sodium arsenate results in increased abundance of Arsenic] which results in decreased expression of SYTL4 mRNA (PMID 32525701)
- nobiletin inhibits the reaction [sodium arsenate results in decreased expression of TARDBP protein] (PMID 38348393)
- [sodium arsenate results in increased abundance of Arsenic] which results in increased expression of TBC1D2 mRNA (PMID 32525701)
- [sodium arsenate results in increased abundance of Arsenic] which results in decreased expression of TCEA3 mRNA (PMID 32525701)
- [sodium arsenate results in increased abundance of Arsenic] which results in increased expression of TCEAL7 mRNA (PMID 32525701)
- [sodium arsenate results in increased abundance of Arsenic] which results in decreased expression of TCHH mRNA (PMID 32525701)
- [sodium arsenate results in increased abundance of Arsenic] which results in decreased expression of TCN1 mRNA (PMID 32525701)
- [sodium arsenate results in increased abundance of Arsenic] which results in decreased expression of TCTN1 mRNA (PMID 32525701)
- [sodium arsenate results in increased abundance of Arsenic] which results in decreased expression of TEX12 mRNA (PMID 32525701)
- [sodium arsenate results in increased abundance of Arsenic] which results in increased expression of TFPI mRNA (PMID 32525701)
- [sodium arsenate results in increased abundance of Arsenic] which results in increased expression of TFRC mRNA (PMID 32525701)
- [Hydrocortisone co-treated with sodium arsenate] results in increased expression of TGM1 mRNA (PMID 11485391)
- sodium arsenate inhibits the reaction [Hydrocortisone results in increased expression of TGM1 mRNA] (PMID 11485391)
- [sodium arsenate results in increased abundance of Arsenic] which results in decreased expression of TGM1 mRNA (PMID 32525701)
- [sodium arsenate results in increased abundance of Arsenic] which results in decreased expression of TGM3 mRNA (PMID 32525701)
- [sodium arsenate results in increased abundance of Arsenic] which results in decreased expression of TGM5 mRNA (PMID 32525701)
- [sodium arsenate results in increased abundance of Arsenic] which results in decreased expression of THBD mRNA (PMID 32525701)
- [sodium arsenate results in increased abundance of arsenic acid] which results in decreased expression of THBS2 mRNA (PMID 38630284)
- [sodium arsenate results in increased abundance of Arsenic] which results in decreased expression of THNSL2 mRNA (PMID 32525701)
- [sodium arsenate results in increased abundance of Arsenic] which results in decreased expression of TIAM1 mRNA (PMID 32525701)
- [sodium arsenate results in increased abundance of Arsenic] which results in increased expression of TICAM2 mRNA (PMID 32525701)
- nobiletin inhibits the reaction [sodium arsenate results in decreased expression of TIMM17A protein] (PMID 38348393)
- nobiletin inhibits the reaction [sodium arsenate results in decreased expression of TIMM8B protein] (PMID 38348393)
- nobiletin inhibits the reaction [sodium arsenate results in decreased expression of TJP1 protein] (PMID 38348393)
- [sodium arsenate results in increased abundance of Arsenic] which results in decreased expression of TKFC mRNA (PMID 32525701)
- [sodium arsenate results in increased abundance of Arsenic] which results in increased expression of TKT mRNA (PMID 32525701)
- [sodium arsenate results in increased abundance of Arsenic] which results in decreased expression of TLR5 mRNA (PMID 32525701)
- [sodium arsenate results in increased abundance of Arsenic] which results in decreased expression of TM7SF2 mRNA (PMID 32525701)
- [sodium arsenate results in increased abundance of Arsenic] which results in increased expression of TMBIM1 mRNA (PMID 32525701)
- nobiletin inhibits the reaction [sodium arsenate results in decreased expression of TMED7-TICAM2 protein] (PMID 38348393)
- [sodium arsenate results in increased abundance of Arsenic] which results in decreased expression of TMEM109 mRNA (PMID 32525701)
- [sodium arsenate results in increased abundance of Arsenic] which results in increased expression of TMEM158 mRNA (PMID 32525701)
- [sodium arsenate results in increased abundance of Arsenic] which results in increased expression of TMEM255B mRNA (PMID 32525701)
- [sodium arsenate results in increased abundance of Arsenic] which results in increased expression of TMEM38B mRNA (PMID 32525701)
- [sodium arsenate results in increased abundance of Arsenic] which results in decreased expression of TMEM45A mRNA (PMID 32525701)
- [sodium arsenate results in increased abundance of Arsenic] which results in decreased expression of TMEM50B mRNA (PMID 32525701)
- [sodium arsenate results in increased abundance of Arsenic] which results in decreased expression of TMEM79 mRNA (PMID 32525701)
- [sodium arsenate results in increased abundance of Arsenic] which results in decreased expression of TMEM86A mRNA (PMID 32525701)
- [sodium arsenate results in increased abundance of Arsenic] which results in decreased expression of TMPRSS11D mRNA (PMID 32525701)
- [sodium arsenate results in increased abundance of Arsenic] which results in increased expression of TMTC1 mRNA (PMID 32525701)
- [sodium arsenate results in increased abundance of Arsenic] which results in decreased expression of TNFAIP8L3 mRNA (PMID 32525701)
- [sodium arsenate results in increased abundance of Arsenic] which results in increased expression of TNFRSF10A mRNA (PMID 32525701)
- [sodium arsenate results in increased abundance of Arsenic] which results in increased expression of TNFRSF14 mRNA (PMID 32525701)
- [sodium arsenate results in increased abundance of Arsenic] which results in decreased expression of TNFRSF19 mRNA (PMID 32525701)
- [sodium arsenate results in increased abundance of Arsenic] which results in decreased expression of TNFSF10 mRNA (PMID 32525701)
- [sodium arsenate results in increased abundance of Arsenic] which results in decreased expression of TOM1L2 mRNA (PMID 32525701)
- [sodium arsenate results in increased abundance of Arsenic] which results in increased expression of TOMM34 mRNA (PMID 32525701)
- [sodium arsenate results in increased abundance of Arsenic] which results in increased expression of TPP1 mRNA (PMID 32525701)
- [sodium arsenate results in increased abundance of Arsenic] which results in decreased expression of TPRG1 mRNA (PMID 32525701)
- [sodium arsenate results in increased abundance of Arsenic] which affects the expression of TRADD mRNA (PMID 32525701)
- [sodium arsenate results in increased abundance of Arsenic] which results in decreased expression of TRAPPC6A mRNA (PMID 32525701)
- [sodium arsenate results in increased abundance of Arsenic] which results in decreased expression of TREX2 mRNA (PMID 32525701)
- [sodium arsenate results in increased abundance of Arsenic] which results in increased expression of TRNP1 mRNA (PMID 32525701)
- [sodium arsenate results in increased abundance of Arsenic] which results in decreased expression of TSPAN10 mRNA (PMID 32525701)
- [sodium arsenate results in increased abundance of Arsenic] which results in decreased expression of TSPYL5 mRNA (PMID 32525701)
- nobiletin inhibits the reaction [sodium arsenate results in decreased expression of TTC19 protein] (PMID 38348393)
- [sodium arsenate results in increased abundance of Arsenic] which results in decreased expression of TTC39B mRNA (PMID 32525701)
- nobiletin inhibits the reaction [sodium arsenate results in decreased expression of TUBA4A protein] (PMID 38348393)
- nobiletin inhibits the reaction [sodium arsenate results in decreased expression of TUBB2B protein] (PMID 38348393)
- nobiletin inhibits the reaction [sodium arsenate results in decreased expression of TUBB6 protein] (PMID 38348393)
- [sodium arsenate results in increased abundance of Arsenic] which results in increased expression of TXNRD1 mRNA (PMID 32525701)
- [sodium arsenate results in increased abundance of Arsenic] which results in increased expression of UAP1 mRNA (PMID 32525701)
- nobiletin inhibits the reaction [sodium arsenate results in decreased expression of UBA5 protein] (PMID 38348393)
- nobiletin inhibits the reaction [sodium arsenate results in decreased expression of UBA6 protein] (PMID 38348393)
- [sodium arsenate results in increased abundance of Arsenic] which results in increased expression of UBA6 mRNA (PMID 32525701)
- nobiletin inhibits the reaction [sodium arsenate results in decreased expression of UBASH3B protein] (PMID 38348393)
- [sodium arsenate results in increased abundance of Arsenic] which results in increased expression of UBC mRNA (PMID 32525701)
- [sodium arsenate results in increased abundance of Arsenic] which results in increased expression of UBE2D3 mRNA (PMID 32525701)
- nobiletin inhibits the reaction [sodium arsenate results in decreased expression of UBE2N protein] (PMID 38348393)
- nobiletin inhibits the reaction [sodium arsenate results in decreased expression of UBLCP1 protein] (PMID 38348393)
- [sodium arsenate results in increased abundance of Arsenic] which results in increased expression of UBN1 mRNA (PMID 32525701)
- [sodium arsenate results in increased abundance of Arsenic] which results in decreased expression of UCA1 mRNA (PMID 32525701)
- [sodium arsenate results in increased abundance of Arsenic] which results in increased expression of UCHL1 mRNA (PMID 32525701)
- [sodium arsenate results in increased abundance of Arsenic] which results in increased expression of UGT1A6 mRNA (PMID 32525701)
- nobiletin inhibits the reaction [sodium arsenate results in decreased expression of UHRF1 protein] (PMID 38348393)
- [sodium arsenate results in increased abundance of Arsenic] which results in decreased expression of UPK1A mRNA (PMID 32525701)
- nobiletin inhibits the reaction [sodium arsenate results in decreased expression of UQCC2 protein] (PMID 38348393)
- nobiletin inhibits the reaction [sodium arsenate results in decreased expression of UQCRC1 protein] (PMID 38348393)
- [sodium arsenate results in increased abundance of Arsenic] which results in increased expression of USP36 mRNA (PMID 32525701)
- [sodium arsenate results in increased abundance of Arsenic] which results in decreased expression of VAV3 mRNA (PMID 32525701)
- [sodium arsenate results in increased abundance of Arsenic] which results in increased expression of VEGFC mRNA (PMID 32525701)
- [sodium arsenate results in increased abundance of Arsenic] which results in decreased expression of VIPR1 mRNA (PMID 32525701)
- [sodium arsenate results in increased abundance of Arsenic] which results in increased expression of VPS37D mRNA (PMID 32525701)
- [sodium arsenate results in increased abundance of Arsenic] which results in decreased expression of VSIG10L mRNA (PMID 32525701)
- [sodium arsenate results in increased abundance of Arsenic] which results in decreased expression of VSIG8 mRNA (PMID 32525701)
- [sodium arsenate results in increased abundance of Arsenic] which results in decreased expression of VSNL1 mRNA (PMID 32525701)
- [sodium arsenate results in increased abundance of Arsenic] which results in decreased expression of VWF mRNA (PMID 32525701)
- [sodium arsenate results in increased abundance of Arsenic] which results in decreased expression of WFDC12 mRNA (PMID 32525701)
- [sodium arsenate results in increased abundance of Arsenic] which results in decreased expression of WFDC21P mRNA (PMID 32525701)
- [sodium arsenate results in increased abundance of Arsenic] which results in increased expression of WFDC3 mRNA (PMID 32525701)
- [sodium arsenate results in increased abundance of Arsenic] which results in decreased expression of WFDC5 mRNA (PMID 32525701)
- nobiletin inhibits the reaction [sodium arsenate results in increased expression of WNK1 protein] (PMID 38348393)
- [sodium arsenate results in increased abundance of Arsenic] which results in decreased expression of WNT4 mRNA (PMID 32525701)
- [sodium arsenate results in increased abundance of Arsenic] which results in increased expression of WSB1 mRNA (PMID 32525701)
- [sodium arsenate results in increased abundance of Arsenic] which results in increased expression of XDH mRNA (PMID 32525701)
- [sodium arsenate results in increased abundance of Arsenic] which results in decreased expression of XKRX mRNA (PMID 32525701)
- [sodium arsenate results in increased abundance of Arsenic] which results in decreased expression of YPEL2 mRNA (PMID 32525701)
- [sodium arsenate results in increased abundance of Arsenic] which results in decreased expression of ZBTB7C mRNA (PMID 32525701)
- [sodium arsenate results in increased abundance of Arsenic] which results in increased expression of ZMIZ2 mRNA (PMID 32525701)
- [sodium arsenate results in increased abundance of arsenic acid] which results in decreased expression of ZMYM3 mRNA (PMID 38630284)
- [sodium arsenate results in increased abundance of Arsenic] which results in increased expression of ZNF296 mRNA (PMID 32525701)
- [sodium arsenate results in increased abundance of Arsenic] which results in decreased expression of ZNF467 mRNA (PMID 32525701)
- [sodium arsenate results in increased abundance of Arsenic] which results in decreased expression of ZNF662 mRNA (PMID 32525701)
- [sodium arsenate results in increased abundance of Arsenic] which results in decreased expression of ZNF688 mRNA (PMID 32525701)
- [sodium arsenate results in increased abundance of Arsenic] which results in decreased expression of ZNF706 mRNA (PMID 32525701)
- [sodium arsenate results in increased abundance of Arsenic] which results in decreased expression of ZNF750 mRNA (PMID 32525701)
- [sodium arsenate results in increased abundance of Arsenic] which results in increased expression of ZNF83 mRNA (PMID 32525701)

Effects on cell and tissue processes:
- sodium arsenate results in increased apoptotic process, in Hep G2 Cells (PMID 36513130)
- [sodium arsenate results in increased abundance of Arsenic] which results in increased autophagosome assembly, in Prostate, Epithelial Cells, Spheroids, Cellular (PMID 32525701)
- [2-amino-3-(4'-N,N-bis(2-chloroethyl)amino)phenylpropionic acid N-oxide co-treated with sodium arsenate] results in increased autophagy, in Hep G2 Cells (PMID 36513130)
- [[2-amino-3-(4'-N,N-bis(2-chloroethyl)amino)phenylpropionic acid N-oxide co-treated with sodium arsenate] results in increased autophagy] which results in increased protein lipidation, in Hep G2 Cells (PMID 36513130)
- dichloro((2Z)-2-((4-oxo-4H-1-benzopyran-3-yl)methylene)hydrazinecarbothioamide copper complex promotes the reaction [sodium arsenate results in increased autophagy], in Hep G2 Cells (PMID 36513130)
- EPO protein affects the reaction [sodium arsenate results in increased autophagy], in Hep G2 Cells (PMID 36513130)
- EPO protein affects the reaction [[sodium arsenate results in increased autophagy] which results in increased protein lipidation], in Hep G2 Cells (PMID 36513130)
- EPOR protein affects the reaction [sodium arsenate results in increased autophagy], in Hep G2 Cells (PMID 36513130)
- EPOR protein affects the reaction [[sodium arsenate results in increased autophagy] which results in increased protein lipidation], in Hep G2 Cells (PMID 36513130)
- sodium arsenate results in increased autophagy, in Hep G2 Cells (PMID 36513130)
- [sodium arsenate results in increased autophagy] which results in increased protein lipidation, in Hep G2 Cells (PMID 36513130)
- tempol inhibits the reaction [sodium arsenate results in increased autophagy], in Hep G2 Cells (PMID 36513130)
- tempol inhibits the reaction [[sodium arsenate results in increased autophagy] which results in increased protein lipidation], in Hep G2 Cells (PMID 36513130)
- [EPO protein affects the susceptibility to sodium arsenate] which affects cell death, in Hep G2 Cells (PMID 36513130)
- [EPOR protein affects the susceptibility to sodium arsenate] which affects cell death, in Hep G2 Cells (PMID 36513130)
- sodium arsenate affects cell growth, in HCT116 Cells (PMID 28690196)
- sodium arsenate affects cell growth, in Colon, Cell Line, Tumor (PMID 28690196)
- sodium arsenate results in decreased cellular metabolic process, in Hep G2 Cells (PMID 36513130)
- [sodium arsenate results in increased abundance of arsenic acid] which results in decreased cellular metabolic process, in Urinary Bladder, Epithelial Cells, Cell Line, Transformed (PMID 38630284)
- [sodium arsenate results in increased abundance of Arsenic] which results in decreased intracellular pH reduction, in Prostate, Epithelial Cells, Organelles (PMID 32525701)
- METTL3 protein promotes the reaction [sodium arsenate results in increased mRNA methylation], in HaCaT Cells (PMID 35363433)
- sodium arsenate results in increased mRNA methylation, in HaCaT Cells (PMID 35363433)
- sodium arsenate results in increased positive regulation of cellular response to oxidative stress, in Hep G2 Cells (PMID 38876227)
- sodium arsenate results in increased positive regulation of glutathione biosynthetic process, in Hep G2 Cells (PMID 38876227)
- sodium arsenate results in increased positive regulation of superoxide dismutase activity, in Hep G2 Cells (PMID 38876227)
- [sodium arsenate results in increased abundance of arsenic acid] which results in increased reactive oxygen species metabolic process, in Urinary Bladder, Epithelial Cells, Cell Line, Transformed (PMID 38630284)
- [[sodium arsenate results in increased abundance of arsenic acid] which results in increased reactive oxygen species metabolic process] which results in increased abundance of Reactive Oxygen Species, in Urinary Bladder, Epithelial Cells, Cell Line, Transformed (PMID 38630284)
- [sodium arsenate results in increased abundance of Arsenic] inhibits the reaction [[Hydrogen Peroxide affects reactive oxygen species metabolic process] which results in increased abundance of Reactive Oxygen Species], in Prostate, Epithelial Cells, Spheroids, Cellular (PMID 32525701)
